Pla2g3, phospholipase A2, group III (Rattus norvegicus)
=======================================================

Lipid-related gene in the LIPID MAPS Proteome Database (LMP013044). Gene ID 289733. UniProt D3ZGN6.

Map Location: 14q21
Similarity: Belongs to the phospholipase A2 family
KEGG pathways: Arachidonic acid metabolism; Ether lipid metabolism; Fat digestion and absorption; Glycerophospholipid metabolism; Linoleic acid metabolism; Metabolic pathways; Pancreatic secretion; Ras signaling pathway; Vascular smooth muscle contraction; alpha-Linolenic acid metabolism
Reactome pathways: Acyl chain remodelling of PC; Acyl chain remodelling of PE; Acyl chain remodelling of PG; Glycerophospholipid biosynthesis; Metabolism; Metabolism of lipids and lipoproteins; Phospholipid metabolism
GO function: calcium ion binding (IEA); phospholipase A2 activity (IEA)
GO process: acrosome assembly (IEA); lipid catabolic process (IEA); lipoxygenase pathway (IEA); mast cell degranulation (IEA); phosphatidylcholine metabolic process (IEA); sperm axoneme assembly (IEA)
GO component: centriole (IEA); extracellular region (IEA); mast cell granule (IEA)
Domains: Phospholipase A2; Phospholipase A2 domain; Phospholipase A2, active site